Autophagy-lysosome pathway (ALP) in mammals
Post-translational modifications of selective autophagy receptors: orchestrating cellular homeostasis, disease pathogenesis, and therapeutic opportunities. Wenyun Zhu, et al. Cell Mol Biol Lett. 2026;31(NA). PMC13104377, F1

Schematic representation of the autophagy-lysosome pathway (ALP) in mammals. First, the ULK1 complex initiates autophagy, followed by the activation and recruitment of the PI3K III complex to promote the phagophore formation. Second, ATG2 and ATG9 mediate the membrane expansion of autophagosomes. ATG7 (E1), ATG3 (E2), and the ATG12-ATG5-ATG16L1 (E3) complex catalyze the conjugation of LC3-I to phosphatidylethanolamine (PE), forming LC3-II. Third, LC3-II facilitates the formation of autophagosomes. Finally, mature autophagosomes fuse with lysosomes to form autolysosomes, which selectively or nonselectively degrade different cargoes, including protein aggregates and damaged organelles, thereby releasing the nutrients into the cytoplasm for recycling. ULK1, unc51-like kinase 1; PI3K, phosphoinositide-3 kinase; LC3, microtubule-associated protein light chain 3. Created with BioRender.com

Automatic matches of the figure's words to Homo sapiens gene names (unchecked): ULK1, ATG101, ATG13, ATG7, ATG3, ATG12
